Dimethylallyl diphosphate biosynthesis in Cereibacter sphaeroides (strain ATCC 17025 / ATH 2.4.3) (Rhodobacter sphaeroides)

Class: Isoprenoid biosynthesis

Sub-pathway: dimethylallyl diphosphate from (2E)-4-hydroxy-3-methylbutenyl diphosphate
Step 1 of 1: 4-hydroxy-3-methylbut-2-enyl diphosphate reductase, gene ispH (Rsph17025_2580), UniProt A4WVQ4, EC 1.17.7.4
  isopentenyl diphosphate + 2 oxidized [2Fe-2S]-[ferredoxin] + H2O = (2E)-4-hydroxy-3-methylbut-2-enyl diphosphate + 2 reduced [2Fe-2S]-[ferredoxin] + 2 H(+) [RHEA:24488]
  dimethylallyl diphosphate + 2 oxidized [2Fe-2S]-[ferredoxin] + H2O = (2E)-4-hydroxy-3-methylbut-2-enyl diphosphate + 2 reduced [2Fe-2S]-[ferredoxin] + 2 H(+) [RHEA:24825]
  Cofactors: [4Fe-4S] cluster
  Function: Catalyzes the conversion of 1-hydroxy-2-methyl-2-(E)-butenyl 4-diphosphate (HMBPP) into a mixture of isopentenyl diphosphate (IPP) and dimethylallyl diphosphate (DMAPP). Acts in the terminal step of the DOXP/MEP pathway for isoprenoid precursor biosynthesis.
  Evidence for the pathway: by sequence model

Sub-pathway: dimethylallyl diphosphate from isopentenyl diphosphate
Step 1 of 1: Isopentenyl-diphosphate Delta-isomerase, gene idi (Rsph17025_1019), UniProt A4WRA6, EC 5.3.3.2
  isopentenyl diphosphate = dimethylallyl diphosphate [RHEA:23284]
  Cofactors: Mg(2+), Mn(2+)
  Location: Cytoplasm
  Evidence for the pathway: by sequence model
